MNXR191600: GDP polyribonucleotidyltransferase

Reaction: 5'-triphosphoguanosine residue + diphosphate = GDP + a 5' triphospho-[mRNA]
Not balanced or not checked.
EC numbers: 2.7.7.88 (GDP polyribonucleotidyltransferase)

The same reaction in each source database:
- ModelSEED rxn47185: GDP + mRNAs-with-5-triphosphate = PPi + H+ + G-5-ppp-mRNA
